Organism: Homo sapiens

Complexes listed under this subunit:
TYROBP, [this subunit] [PDB; PDB:2l35]
CD94:NKG2C: [this subunit], KLRD1 [CellChatDB, CellPhoneDB, Cellinker, ComplexPortal, ICELLNET; PMID 15771571, 18448674, 14755292, 9486650]

Subunit: KLRC2